A proposed model for the B[a]P-mediated metabolic reprogramming and its role in cell fate determination in F258 rat hepatic epithelial cells
Role for the ATPase inhibitory factor 1 in the environmental carcinogen-induced Warburg phenotype. Kévin Hardonnière, et al. Sci Rep. 2017;7:195. PMC5428028, F6

A proposed model for the B[a]P-mediated metabolic reprogramming and its role in cell fate determination in F258 rat hepatic epithelial cells. B[a]P metabolism, via the constitutively expressed CYP1B1, leads to the activation of NHE1 transporter and p53 pathway, both triggering apoptotic cell death. Note that AhR activation by B[a]P, along with the reactive oxygen species (ROS) production related to CYP metabolism, are involved in NHE1 activation via membrane remodeling. Beside promoting apoptosis, activation of NHE1 and p53 also appeared to be involved in the B[a]P-elicited metabolic reprogramming, thus inducing cell survival. B[a]P would also induce a β2-adrenergic receptor-dependent activation of IF1, the physiological inhibitor of the F1F0ATPase, which appears to be involved in the related glycolytic shift and cell survival. Activation of AhR by B[a]P might be involved in the upregulation of IF1 mRNA level, but without any incidence on the mitochondrial IF1 protein level. Along with its classical and well described transcription factor activity, a mitochondrial fraction of AhR might also participate to the overall metabolic reprogramming.
